Reaction catalysed:
- [protein]-dithiol + [thioredoxin]-disulfide = [protein]-disulfide + [thioredoxin]-dithiol
Rhea reactions: [protein]-dithiol + [thioredoxin]-disulfide = [protein]-disulfide + [thioredoxin]-dithiol (RHEA:20732)

This is EC 1.8.4.16, thioredoxin:protein disulfide reductase.
Class: Oxidoreductases (EC 1.-.-.-) > Acting on a sulfur group of donors (EC 1.8.-.-) > With a disulfide as acceptor (EC 1.8.4.-)
Comments:
- The DsbD protein is found in Gram-negative bacteria and transfers electrons from cytoplasmic thioredoxin to the periplasmic substrate proteins DsbC, DsbG and CcmG, reducing disulfide bonds in the target proteins to dithiols.
- NrdH redoxins, which are found in Gram-positive bacteria, catalyze a similar reaction.
